4-(5-benzo(1,3)dioxol-5-yl-4-pyridin-2-yl-1H-imidazol-2-yl)benzamide (part 24 of 119)
Homo sapiens, Comparative Toxicogenomics Database, MeSH C459179

- [NOG protein co-treated with mercuric bromide co-treated with dorsomorphin co-treated with 4-(5-benzo(1,3)dioxol-5-yl-4-pyridin-2-yl-1H-imidazol-2-yl)benzamide] results in increased expression of CXCL14 mRNA (PMID 27188386)
- [NOG protein co-treated with Panobinostat co-treated with dorsomorphin co-treated with 4-(5-benzo(1,3)dioxol-5-yl-4-pyridin-2-yl-1H-imidazol-2-yl)benzamide] results in increased expression of CXCL14 mRNA (PMID 27188386)
- [NOG protein co-treated with Phenylmercuric Acetate co-treated with dorsomorphin co-treated with 4-(5-benzo(1,3)dioxol-5-yl-4-pyridin-2-yl-1H-imidazol-2-yl)benzamide] results in increased expression of CXCL14 mRNA (PMID 27188386)
- [NOG protein co-treated with trichostatin A co-treated with dorsomorphin co-treated with 4-(5-benzo(1,3)dioxol-5-yl-4-pyridin-2-yl-1H-imidazol-2-yl)benzamide] results in increased expression of CXCL14 mRNA (PMID 27188386)
- [NOG protein co-treated with Valproic Acid co-treated with dorsomorphin co-treated with 4-(5-benzo(1,3)dioxol-5-yl-4-pyridin-2-yl-1H-imidazol-2-yl)benzamide] results in increased expression of CXCL14 mRNA (PMID 27188386)
- [NOG protein co-treated with Vorinostat co-treated with dorsomorphin co-treated with 4-(5-benzo(1,3)dioxol-5-yl-4-pyridin-2-yl-1H-imidazol-2-yl)benzamide] results in increased expression of CXCL14 mRNA (PMID 27188386)
- [NOG protein co-treated with belinostat co-treated with dorsomorphin co-treated with 4-(5-benzo(1,3)dioxol-5-yl-4-pyridin-2-yl-1H-imidazol-2-yl)benzamide] results in increased expression of CXCL5 mRNA (PMID 27188386)
- [NOG protein co-treated with entinostat co-treated with dorsomorphin co-treated with 4-(5-benzo(1,3)dioxol-5-yl-4-pyridin-2-yl-1H-imidazol-2-yl)benzamide] results in increased expression of CXCL5 mRNA (PMID 27188386)
- [NOG protein co-treated with Panobinostat co-treated with dorsomorphin co-treated with 4-(5-benzo(1,3)dioxol-5-yl-4-pyridin-2-yl-1H-imidazol-2-yl)benzamide] results in increased expression of CXCL5 mRNA (PMID 27188386)
- [NOG protein co-treated with Phenylmercuric Acetate co-treated with dorsomorphin co-treated with 4-(5-benzo(1,3)dioxol-5-yl-4-pyridin-2-yl-1H-imidazol-2-yl)benzamide] results in increased expression of CXCL5 mRNA (PMID 27188386)
- [NOG protein co-treated with Valproic Acid co-treated with dorsomorphin co-treated with 4-(5-benzo(1,3)dioxol-5-yl-4-pyridin-2-yl-1H-imidazol-2-yl)benzamide] results in increased expression of CXCL5 mRNA (PMID 27188386)
- [NOG protein co-treated with Vorinostat co-treated with dorsomorphin co-treated with 4-(5-benzo(1,3)dioxol-5-yl-4-pyridin-2-yl-1H-imidazol-2-yl)benzamide] results in increased expression of CXCL5 mRNA (PMID 27188386)
- [NOG protein co-treated with p-Chloromercuribenzoic Acid co-treated with dorsomorphin co-treated with 4-(5-benzo(1,3)dioxol-5-yl-4-pyridin-2-yl-1H-imidazol-2-yl)benzamide] results in decreased expression of CXCL6 mRNA (PMID 27188386)
- [NOG protein co-treated with Phenylmercuric Acetate co-treated with dorsomorphin co-treated with 4-(5-benzo(1,3)dioxol-5-yl-4-pyridin-2-yl-1H-imidazol-2-yl)benzamide] results in decreased expression of CXCL6 mRNA (PMID 27188386)
- [NOG protein co-treated with Valproic Acid co-treated with dorsomorphin co-treated with 4-(5-benzo(1,3)dioxol-5-yl-4-pyridin-2-yl-1H-imidazol-2-yl)benzamide] results in increased expression of CXCL6 mRNA (PMID 27188386)
- [NOG protein co-treated with p-Chloromercuribenzoic Acid co-treated with dorsomorphin co-treated with 4-(5-benzo(1,3)dioxol-5-yl-4-pyridin-2-yl-1H-imidazol-2-yl)benzamide] results in increased expression of CXCR2 mRNA (PMID 27188386)
- [NOG protein co-treated with entinostat co-treated with dorsomorphin co-treated with 4-(5-benzo(1,3)dioxol-5-yl-4-pyridin-2-yl-1H-imidazol-2-yl)benzamide] results in decreased expression of CXCR4 mRNA (PMID 27188386)
- [NOG protein co-treated with mercuric bromide co-treated with dorsomorphin co-treated with 4-(5-benzo(1,3)dioxol-5-yl-4-pyridin-2-yl-1H-imidazol-2-yl)benzamide] results in decreased expression of CXCR4 mRNA (PMID 27188386)
- [NOG protein co-treated with p-Chloromercuribenzoic Acid co-treated with dorsomorphin co-treated with 4-(5-benzo(1,3)dioxol-5-yl-4-pyridin-2-yl-1H-imidazol-2-yl)benzamide] results in decreased expression of CXCR4 mRNA (PMID 27188386)
- [NOG protein co-treated with Phenylmercuric Acetate co-treated with dorsomorphin co-treated with 4-(5-benzo(1,3)dioxol-5-yl-4-pyridin-2-yl-1H-imidazol-2-yl)benzamide] results in decreased expression of CXCR4 mRNA (PMID 27188386)
- [NOG protein co-treated with trichostatin A co-treated with dorsomorphin co-treated with 4-(5-benzo(1,3)dioxol-5-yl-4-pyridin-2-yl-1H-imidazol-2-yl)benzamide] results in decreased expression of CXCR4 mRNA (PMID 27188386)
- [NOG protein co-treated with Valproic Acid co-treated with dorsomorphin co-treated with 4-(5-benzo(1,3)dioxol-5-yl-4-pyridin-2-yl-1H-imidazol-2-yl)benzamide] results in decreased expression of CXCR4 mRNA (PMID 27188386)
- [NOG protein co-treated with Vorinostat co-treated with dorsomorphin co-treated with 4-(5-benzo(1,3)dioxol-5-yl-4-pyridin-2-yl-1H-imidazol-2-yl)benzamide] results in decreased expression of CXCR4 mRNA (PMID 27188386)
- [NOG protein co-treated with entinostat co-treated with dorsomorphin co-treated with 4-(5-benzo(1,3)dioxol-5-yl-4-pyridin-2-yl-1H-imidazol-2-yl)benzamide] results in decreased expression of CXXC4 mRNA (PMID 27188386)
- [NOG protein co-treated with entinostat co-treated with dorsomorphin co-treated with 4-(5-benzo(1,3)dioxol-5-yl-4-pyridin-2-yl-1H-imidazol-2-yl)benzamide] results in increased expression of CXXC5 mRNA (PMID 27188386)
- [NOG protein co-treated with Panobinostat co-treated with dorsomorphin co-treated with 4-(5-benzo(1,3)dioxol-5-yl-4-pyridin-2-yl-1H-imidazol-2-yl)benzamide] results in increased expression of CXXC5 mRNA (PMID 27188386)
- [NOG protein co-treated with Phenylmercuric Acetate co-treated with dorsomorphin co-treated with 4-(5-benzo(1,3)dioxol-5-yl-4-pyridin-2-yl-1H-imidazol-2-yl)benzamide] results in increased expression of CXXC5 mRNA (PMID 27188386)
- [NOG protein co-treated with trichostatin A co-treated with dorsomorphin co-treated with 4-(5-benzo(1,3)dioxol-5-yl-4-pyridin-2-yl-1H-imidazol-2-yl)benzamide] results in increased expression of CXXC5 mRNA (PMID 27188386)
- [NOG protein co-treated with Valproic Acid co-treated with dorsomorphin co-treated with 4-(5-benzo(1,3)dioxol-5-yl-4-pyridin-2-yl-1H-imidazol-2-yl)benzamide] results in increased expression of CXXC5 mRNA (PMID 27188386)
- [NOG protein co-treated with Vorinostat co-treated with dorsomorphin co-treated with 4-(5-benzo(1,3)dioxol-5-yl-4-pyridin-2-yl-1H-imidazol-2-yl)benzamide] results in increased expression of CXXC5 mRNA (PMID 27188386)
- [NOG protein co-treated with Vorinostat co-treated with dorsomorphin co-treated with 4-(5-benzo(1,3)dioxol-5-yl-4-pyridin-2-yl-1H-imidazol-2-yl)benzamide] results in decreased expression of CYAT1 mRNA (PMID 27188386)
- [NOG protein co-treated with entinostat co-treated with dorsomorphin co-treated with 4-(5-benzo(1,3)dioxol-5-yl-4-pyridin-2-yl-1H-imidazol-2-yl)benzamide] results in increased expression of CYB561 mRNA (PMID 27188386)
- [NOG protein co-treated with Valproic Acid co-treated with dorsomorphin co-treated with 4-(5-benzo(1,3)dioxol-5-yl-4-pyridin-2-yl-1H-imidazol-2-yl)benzamide] results in increased expression of CYB561 mRNA (PMID 27188386)
- [LDN 193189 co-treated with 4-(5-benzo(1,3)dioxol-5-yl-4-pyridin-2-yl-1H-imidazol-2-yl)benzamide co-treated with FGF2 protein] results in decreased expression of CYB5A protein (PMID 37664457)
- [NOG protein co-treated with mercuric bromide co-treated with dorsomorphin co-treated with 4-(5-benzo(1,3)dioxol-5-yl-4-pyridin-2-yl-1H-imidazol-2-yl)benzamide] results in increased expression of CYB5A mRNA (PMID 27188386)
- [NOG protein co-treated with Phenylmercuric Acetate co-treated with dorsomorphin co-treated with 4-(5-benzo(1,3)dioxol-5-yl-4-pyridin-2-yl-1H-imidazol-2-yl)benzamide] results in increased expression of CYB5A mRNA (PMID 27188386)
- [NOG protein co-treated with trichostatin A co-treated with dorsomorphin co-treated with 4-(5-benzo(1,3)dioxol-5-yl-4-pyridin-2-yl-1H-imidazol-2-yl)benzamide] results in increased expression of CYB5A mRNA (PMID 27188386)
- [NOG protein co-treated with Valproic Acid co-treated with dorsomorphin co-treated with 4-(5-benzo(1,3)dioxol-5-yl-4-pyridin-2-yl-1H-imidazol-2-yl)benzamide] results in increased expression of CYB5A mRNA (PMID 27188386)
- [NOG protein co-treated with trichostatin A co-treated with dorsomorphin co-treated with 4-(5-benzo(1,3)dioxol-5-yl-4-pyridin-2-yl-1H-imidazol-2-yl)benzamide] results in decreased expression of CYB5B mRNA (PMID 27188386)
- [NOG protein co-treated with Phenylmercuric Acetate co-treated with dorsomorphin co-treated with 4-(5-benzo(1,3)dioxol-5-yl-4-pyridin-2-yl-1H-imidazol-2-yl)benzamide] results in increased expression of CYB5R1 mRNA (PMID 27188386)
- [LDN 193189 co-treated with 4-(5-benzo(1,3)dioxol-5-yl-4-pyridin-2-yl-1H-imidazol-2-yl)benzamide co-treated with FGF2 protein] results in increased expression of CYB5R3 protein (PMID 37664457)
- [NOG protein co-treated with Valproic Acid co-treated with dorsomorphin co-treated with 4-(5-benzo(1,3)dioxol-5-yl-4-pyridin-2-yl-1H-imidazol-2-yl)benzamide] results in increased expression of CYB5R4 mRNA (PMID 27188386)
- [NOG protein co-treated with Phenylmercuric Acetate co-treated with dorsomorphin co-treated with 4-(5-benzo(1,3)dioxol-5-yl-4-pyridin-2-yl-1H-imidazol-2-yl)benzamide] results in increased expression of CYBRD1 mRNA (PMID 27188386)
- [NOG protein co-treated with Valproic Acid co-treated with dorsomorphin co-treated with 4-(5-benzo(1,3)dioxol-5-yl-4-pyridin-2-yl-1H-imidazol-2-yl)benzamide] results in increased expression of CYBRD1 mRNA (PMID 27188386)
- [LDN 193189 co-treated with 4-(5-benzo(1,3)dioxol-5-yl-4-pyridin-2-yl-1H-imidazol-2-yl)benzamide co-treated with FGF2 protein] results in decreased expression of CYCS protein (PMID 37664457)
- [NOG protein co-treated with Valproic Acid co-treated with dorsomorphin co-treated with 4-(5-benzo(1,3)dioxol-5-yl-4-pyridin-2-yl-1H-imidazol-2-yl)benzamide] results in increased expression of CYCS mRNA (PMID 27188386)
- [LDN 193189 co-treated with 4-(5-benzo(1,3)dioxol-5-yl-4-pyridin-2-yl-1H-imidazol-2-yl)benzamide co-treated with FGF2 protein] results in increased expression of CYFIP1 protein (PMID 37664457)
- [NOG protein co-treated with entinostat co-treated with dorsomorphin co-treated with 4-(5-benzo(1,3)dioxol-5-yl-4-pyridin-2-yl-1H-imidazol-2-yl)benzamide] results in decreased expression of CYFIP1 mRNA (PMID 27188386)
- [NOG protein co-treated with trichostatin A co-treated with dorsomorphin co-treated with 4-(5-benzo(1,3)dioxol-5-yl-4-pyridin-2-yl-1H-imidazol-2-yl)benzamide] results in decreased expression of CYFIP2 mRNA (PMID 27188386)
- [NOG protein co-treated with Valproic Acid co-treated with dorsomorphin co-treated with 4-(5-benzo(1,3)dioxol-5-yl-4-pyridin-2-yl-1H-imidazol-2-yl)benzamide] results in increased expression of CYGB mRNA (PMID 27188386)
- [NOG protein co-treated with Valproic Acid co-treated with dorsomorphin co-treated with 4-(5-benzo(1,3)dioxol-5-yl-4-pyridin-2-yl-1H-imidazol-2-yl)benzamide] results in increased expression of CYLD mRNA (PMID 27188386)
- [NOG protein co-treated with entinostat co-treated with dorsomorphin co-treated with 4-(5-benzo(1,3)dioxol-5-yl-4-pyridin-2-yl-1H-imidazol-2-yl)benzamide] results in increased expression of CYP1A1 mRNA (PMID 27188386)
- [NOG protein co-treated with mercuric bromide co-treated with dorsomorphin co-treated with 4-(5-benzo(1,3)dioxol-5-yl-4-pyridin-2-yl-1H-imidazol-2-yl)benzamide] results in increased expression of CYP1A1 mRNA (PMID 27188386)
- [NOG protein co-treated with Panobinostat co-treated with dorsomorphin co-treated with 4-(5-benzo(1,3)dioxol-5-yl-4-pyridin-2-yl-1H-imidazol-2-yl)benzamide] results in increased expression of CYP1A1 mRNA (PMID 27188386)
- [NOG protein co-treated with Valproic Acid co-treated with dorsomorphin co-treated with 4-(5-benzo(1,3)dioxol-5-yl-4-pyridin-2-yl-1H-imidazol-2-yl)benzamide] results in increased expression of CYP1A1 mRNA (PMID 27188386)
- [NOG protein co-treated with mercuric bromide co-treated with dorsomorphin co-treated with 4-(5-benzo(1,3)dioxol-5-yl-4-pyridin-2-yl-1H-imidazol-2-yl)benzamide] results in increased expression of CYP1B1 mRNA (PMID 27188386)
- [NOG protein co-treated with methylmercuric chloride co-treated with dorsomorphin co-treated with 4-(5-benzo(1,3)dioxol-5-yl-4-pyridin-2-yl-1H-imidazol-2-yl)benzamide] results in increased expression of CYP1B1 mRNA (PMID 27188386)
- [NOG protein co-treated with Panobinostat co-treated with dorsomorphin co-treated with 4-(5-benzo(1,3)dioxol-5-yl-4-pyridin-2-yl-1H-imidazol-2-yl)benzamide] results in increased expression of CYP1B1 mRNA (PMID 27188386)
- [NOG protein co-treated with p-Chloromercuribenzoic Acid co-treated with dorsomorphin co-treated with 4-(5-benzo(1,3)dioxol-5-yl-4-pyridin-2-yl-1H-imidazol-2-yl)benzamide] results in increased expression of CYP1B1 mRNA (PMID 27188386)
- [NOG protein co-treated with Phenylmercuric Acetate co-treated with dorsomorphin co-treated with 4-(5-benzo(1,3)dioxol-5-yl-4-pyridin-2-yl-1H-imidazol-2-yl)benzamide] results in increased expression of CYP1B1 mRNA (PMID 27188386)
- [NOG protein co-treated with trichostatin A co-treated with dorsomorphin co-treated with 4-(5-benzo(1,3)dioxol-5-yl-4-pyridin-2-yl-1H-imidazol-2-yl)benzamide] results in increased expression of CYP1B1 mRNA (PMID 27188386)
- [NOG protein co-treated with Valproic Acid co-treated with dorsomorphin co-treated with 4-(5-benzo(1,3)dioxol-5-yl-4-pyridin-2-yl-1H-imidazol-2-yl)benzamide] results in increased expression of CYP1B1 mRNA (PMID 27188386)
- [NOG protein co-treated with Vorinostat co-treated with dorsomorphin co-treated with 4-(5-benzo(1,3)dioxol-5-yl-4-pyridin-2-yl-1H-imidazol-2-yl)benzamide] results in increased expression of CYP1B1 mRNA (PMID 27188386)
- [LDN 193189 co-treated with 4-(5-benzo(1,3)dioxol-5-yl-4-pyridin-2-yl-1H-imidazol-2-yl)benzamide co-treated with EGF protein co-treated with FGF2 protein] results in increased expression of CYP24A1 mRNA (PMID 34480604)
- [NOG protein co-treated with entinostat co-treated with dorsomorphin co-treated with 4-(5-benzo(1,3)dioxol-5-yl-4-pyridin-2-yl-1H-imidazol-2-yl)benzamide] results in increased expression of CYP26A1 mRNA (PMID 27188386)
- [NOG protein co-treated with Phenylmercuric Acetate co-treated with dorsomorphin co-treated with 4-(5-benzo(1,3)dioxol-5-yl-4-pyridin-2-yl-1H-imidazol-2-yl)benzamide] results in decreased expression of CYP26A1 mRNA (PMID 27188386)
- [NOG protein co-treated with Valproic Acid co-treated with dorsomorphin co-treated with 4-(5-benzo(1,3)dioxol-5-yl-4-pyridin-2-yl-1H-imidazol-2-yl)benzamide] results in increased expression of CYP26A1 mRNA (PMID 27188386)
- [LDN 193189 co-treated with 4-(5-benzo(1,3)dioxol-5-yl-4-pyridin-2-yl-1H-imidazol-2-yl)benzamide co-treated with EGF protein co-treated with FGF2 protein] results in increased expression of CYP26B1 mRNA (PMID 34480604)
- [NOG protein co-treated with Phenylmercuric Acetate co-treated with dorsomorphin co-treated with 4-(5-benzo(1,3)dioxol-5-yl-4-pyridin-2-yl-1H-imidazol-2-yl)benzamide] results in decreased expression of CYP27C1 mRNA (PMID 27188386)
- [NOG protein co-treated with Valproic Acid co-treated with dorsomorphin co-treated with 4-(5-benzo(1,3)dioxol-5-yl-4-pyridin-2-yl-1H-imidazol-2-yl)benzamide] results in decreased expression of CYP27C1 mRNA (PMID 27188386)
- [LDN 193189 co-treated with 4-(5-benzo(1,3)dioxol-5-yl-4-pyridin-2-yl-1H-imidazol-2-yl)benzamide co-treated with FGF2 protein] results in decreased expression of CYP2S1 protein (PMID 37664457)
- [NOG protein co-treated with entinostat co-treated with dorsomorphin co-treated with 4-(5-benzo(1,3)dioxol-5-yl-4-pyridin-2-yl-1H-imidazol-2-yl)benzamide] results in increased expression of CYP2S1 mRNA (PMID 27188386)
- [NOG protein co-treated with Valproic Acid co-treated with dorsomorphin co-treated with 4-(5-benzo(1,3)dioxol-5-yl-4-pyridin-2-yl-1H-imidazol-2-yl)benzamide] results in increased expression of CYP39A1 mRNA (PMID 27188386)
- [LDN 193189 co-treated with 4-(5-benzo(1,3)dioxol-5-yl-4-pyridin-2-yl-1H-imidazol-2-yl)benzamide co-treated with EGF protein co-treated with FGF2 protein] results in increased expression of CYP3A5 mRNA (PMID 34480604)
- [NOG protein co-treated with Valproic Acid co-treated with dorsomorphin co-treated with 4-(5-benzo(1,3)dioxol-5-yl-4-pyridin-2-yl-1H-imidazol-2-yl)benzamide] results in increased expression of CYP46A1 mRNA (PMID 27188386)
- [NOG protein co-treated with Valproic Acid co-treated with dorsomorphin co-treated with 4-(5-benzo(1,3)dioxol-5-yl-4-pyridin-2-yl-1H-imidazol-2-yl)benzamide] results in decreased expression of CYP4V2 mRNA (PMID 27188386)
- [NOG protein co-treated with entinostat co-treated with dorsomorphin co-treated with 4-(5-benzo(1,3)dioxol-5-yl-4-pyridin-2-yl-1H-imidazol-2-yl)benzamide] results in increased expression of CYP4X1 mRNA (PMID 27188386)
- [NOG protein co-treated with Valproic Acid co-treated with dorsomorphin co-treated with 4-(5-benzo(1,3)dioxol-5-yl-4-pyridin-2-yl-1H-imidazol-2-yl)benzamide] results in increased expression of CYP4X1 mRNA (PMID 27188386)
- [NOG protein co-treated with entinostat co-treated with dorsomorphin co-treated with 4-(5-benzo(1,3)dioxol-5-yl-4-pyridin-2-yl-1H-imidazol-2-yl)benzamide] results in increased expression of CYRIA mRNA (PMID 27188386)
- [NOG protein co-treated with Panobinostat co-treated with dorsomorphin co-treated with 4-(5-benzo(1,3)dioxol-5-yl-4-pyridin-2-yl-1H-imidazol-2-yl)benzamide] results in increased expression of CYRIA mRNA (PMID 27188386)
- [NOG protein co-treated with Phenylmercuric Acetate co-treated with dorsomorphin co-treated with 4-(5-benzo(1,3)dioxol-5-yl-4-pyridin-2-yl-1H-imidazol-2-yl)benzamide] results in increased expression of CYRIA mRNA (PMID 27188386)
- [NOG protein co-treated with Valproic Acid co-treated with dorsomorphin co-treated with 4-(5-benzo(1,3)dioxol-5-yl-4-pyridin-2-yl-1H-imidazol-2-yl)benzamide] results in increased expression of CYRIA mRNA (PMID 27188386)
- [NOG protein co-treated with Valproic Acid co-treated with dorsomorphin co-treated with 4-(5-benzo(1,3)dioxol-5-yl-4-pyridin-2-yl-1H-imidazol-2-yl)benzamide] results in decreased expression of CYTH2 mRNA (PMID 27188386)
- [NOG protein co-treated with mercuric bromide co-treated with dorsomorphin co-treated with 4-(5-benzo(1,3)dioxol-5-yl-4-pyridin-2-yl-1H-imidazol-2-yl)benzamide] results in increased expression of CYTH3 mRNA (PMID 27188386)
- [NOG protein co-treated with p-Chloromercuribenzoic Acid co-treated with dorsomorphin co-treated with 4-(5-benzo(1,3)dioxol-5-yl-4-pyridin-2-yl-1H-imidazol-2-yl)benzamide] results in increased expression of CYTH3 mRNA (PMID 27188386)
- [NOG protein co-treated with Phenylmercuric Acetate co-treated with dorsomorphin co-treated with 4-(5-benzo(1,3)dioxol-5-yl-4-pyridin-2-yl-1H-imidazol-2-yl)benzamide] results in increased expression of CYTH3 mRNA (PMID 27188386)
- [NOG protein co-treated with trichostatin A co-treated with dorsomorphin co-treated with 4-(5-benzo(1,3)dioxol-5-yl-4-pyridin-2-yl-1H-imidazol-2-yl)benzamide] results in increased expression of CYTL1 mRNA (PMID 27188386)
- [NOG protein co-treated with Valproic Acid co-treated with dorsomorphin co-treated with 4-(5-benzo(1,3)dioxol-5-yl-4-pyridin-2-yl-1H-imidazol-2-yl)benzamide] results in increased expression of CYTL1 mRNA (PMID 27188386)
- [NOG protein co-treated with Vorinostat co-treated with dorsomorphin co-treated with 4-(5-benzo(1,3)dioxol-5-yl-4-pyridin-2-yl-1H-imidazol-2-yl)benzamide] results in increased expression of CYTL1 mRNA (PMID 27188386)
- [NOG protein co-treated with methylmercuric chloride co-treated with dorsomorphin co-treated with 4-(5-benzo(1,3)dioxol-5-yl-4-pyridin-2-yl-1H-imidazol-2-yl)benzamide] results in increased expression of CYYR1 mRNA (PMID 27188386)
- [LDN 193189 co-treated with 4-(5-benzo(1,3)dioxol-5-yl-4-pyridin-2-yl-1H-imidazol-2-yl)benzamide co-treated with FGF2 protein] results in increased expression of CZIB protein (PMID 37664457)
- [NOG protein co-treated with trichostatin A co-treated with dorsomorphin co-treated with 4-(5-benzo(1,3)dioxol-5-yl-4-pyridin-2-yl-1H-imidazol-2-yl)benzamide] results in increased expression of DAAM2 mRNA (PMID 27188386)
- [NOG protein co-treated with Valproic Acid co-treated with dorsomorphin co-treated with 4-(5-benzo(1,3)dioxol-5-yl-4-pyridin-2-yl-1H-imidazol-2-yl)benzamide] results in increased expression of DAAM2 mRNA (PMID 27188386)
- [NOG protein co-treated with mercuric bromide co-treated with dorsomorphin co-treated with 4-(5-benzo(1,3)dioxol-5-yl-4-pyridin-2-yl-1H-imidazol-2-yl)benzamide] results in decreased expression of DAB1 mRNA (PMID 27188386)
- [NOG protein co-treated with Panobinostat co-treated with dorsomorphin co-treated with 4-(5-benzo(1,3)dioxol-5-yl-4-pyridin-2-yl-1H-imidazol-2-yl)benzamide] results in decreased expression of DAB1 mRNA (PMID 27188386)
- [NOG protein co-treated with p-Chloromercuribenzoic Acid co-treated with dorsomorphin co-treated with 4-(5-benzo(1,3)dioxol-5-yl-4-pyridin-2-yl-1H-imidazol-2-yl)benzamide] results in decreased expression of DAB1 mRNA (PMID 27188386)
- [NOG protein co-treated with Phenylmercuric Acetate co-treated with dorsomorphin co-treated with 4-(5-benzo(1,3)dioxol-5-yl-4-pyridin-2-yl-1H-imidazol-2-yl)benzamide] results in decreased expression of DAB1 mRNA (PMID 27188386)
- [NOG protein co-treated with trichostatin A co-treated with dorsomorphin co-treated with 4-(5-benzo(1,3)dioxol-5-yl-4-pyridin-2-yl-1H-imidazol-2-yl)benzamide] results in decreased expression of DAB1 mRNA (PMID 27188386)
- [NOG protein co-treated with Phenylmercuric Acetate co-treated with dorsomorphin co-treated with 4-(5-benzo(1,3)dioxol-5-yl-4-pyridin-2-yl-1H-imidazol-2-yl)benzamide] results in increased expression of DAB2 mRNA (PMID 27188386)
- [NOG protein co-treated with entinostat co-treated with dorsomorphin co-treated with 4-(5-benzo(1,3)dioxol-5-yl-4-pyridin-2-yl-1H-imidazol-2-yl)benzamide] results in decreased expression of DACH1 mRNA (PMID 27188386)
- [NOG protein co-treated with Phenylmercuric Acetate co-treated with dorsomorphin co-treated with 4-(5-benzo(1,3)dioxol-5-yl-4-pyridin-2-yl-1H-imidazol-2-yl)benzamide] results in decreased expression of DACH1 mRNA (PMID 27188386)
- [NOG protein co-treated with trichostatin A co-treated with dorsomorphin co-treated with 4-(5-benzo(1,3)dioxol-5-yl-4-pyridin-2-yl-1H-imidazol-2-yl)benzamide] results in decreased expression of DACH1 mRNA (PMID 27188386)
- [NOG protein co-treated with Panobinostat co-treated with dorsomorphin co-treated with 4-(5-benzo(1,3)dioxol-5-yl-4-pyridin-2-yl-1H-imidazol-2-yl)benzamide] results in increased expression of DACH2 mRNA (PMID 27188386)
- [NOG protein co-treated with Phenylmercuric Acetate co-treated with dorsomorphin co-treated with 4-(5-benzo(1,3)dioxol-5-yl-4-pyridin-2-yl-1H-imidazol-2-yl)benzamide] results in increased expression of DACH2 mRNA (PMID 27188386)
- [NOG protein co-treated with Valproic Acid co-treated with dorsomorphin co-treated with 4-(5-benzo(1,3)dioxol-5-yl-4-pyridin-2-yl-1H-imidazol-2-yl)benzamide] results in increased expression of DACH2 mRNA (PMID 27188386)
- [NOG protein co-treated with belinostat co-treated with dorsomorphin co-treated with 4-(5-benzo(1,3)dioxol-5-yl-4-pyridin-2-yl-1H-imidazol-2-yl)benzamide] results in increased expression of DACT1 mRNA (PMID 27188386)
- [NOG protein co-treated with entinostat co-treated with dorsomorphin co-treated with 4-(5-benzo(1,3)dioxol-5-yl-4-pyridin-2-yl-1H-imidazol-2-yl)benzamide] results in increased expression of DACT1 mRNA (PMID 27188386)
- [NOG protein co-treated with Panobinostat co-treated with dorsomorphin co-treated with 4-(5-benzo(1,3)dioxol-5-yl-4-pyridin-2-yl-1H-imidazol-2-yl)benzamide] results in increased expression of DACT1 mRNA (PMID 27188386)
- [NOG protein co-treated with Phenylmercuric Acetate co-treated with dorsomorphin co-treated with 4-(5-benzo(1,3)dioxol-5-yl-4-pyridin-2-yl-1H-imidazol-2-yl)benzamide] results in increased expression of DACT1 mRNA (PMID 27188386)
- [NOG protein co-treated with trichostatin A co-treated with dorsomorphin co-treated with 4-(5-benzo(1,3)dioxol-5-yl-4-pyridin-2-yl-1H-imidazol-2-yl)benzamide] results in increased expression of DACT1 mRNA (PMID 27188386)
- [NOG protein co-treated with Valproic Acid co-treated with dorsomorphin co-treated with 4-(5-benzo(1,3)dioxol-5-yl-4-pyridin-2-yl-1H-imidazol-2-yl)benzamide] results in increased expression of DACT1 mRNA (PMID 27188386)
- [NOG protein co-treated with Vorinostat co-treated with dorsomorphin co-treated with 4-(5-benzo(1,3)dioxol-5-yl-4-pyridin-2-yl-1H-imidazol-2-yl)benzamide] results in increased expression of DACT1 mRNA (PMID 27188386)
- [NOG protein co-treated with Vorinostat co-treated with dorsomorphin co-treated with 4-(5-benzo(1,3)dioxol-5-yl-4-pyridin-2-yl-1H-imidazol-2-yl)benzamide] results in decreased expression of DACT3-AS1 mRNA (PMID 27188386)
- [LDN 193189 co-treated with 4-(5-benzo(1,3)dioxol-5-yl-4-pyridin-2-yl-1H-imidazol-2-yl)benzamide co-treated with FGF2 protein] results in decreased expression of DAD1 protein (PMID 37664457)
- [NOG protein co-treated with trichostatin A co-treated with dorsomorphin co-treated with 4-(5-benzo(1,3)dioxol-5-yl-4-pyridin-2-yl-1H-imidazol-2-yl)benzamide] results in increased expression of DAG1 mRNA (PMID 27188386)
- [NOG protein co-treated with Valproic Acid co-treated with dorsomorphin co-treated with 4-(5-benzo(1,3)dioxol-5-yl-4-pyridin-2-yl-1H-imidazol-2-yl)benzamide] results in increased expression of DAG1 mRNA (PMID 27188386)
- [NOG protein co-treated with Valproic Acid co-treated with dorsomorphin co-treated with 4-(5-benzo(1,3)dioxol-5-yl-4-pyridin-2-yl-1H-imidazol-2-yl)benzamide] results in increased expression of DANCR mRNA (PMID 27188386)
- [LDN 193189 co-treated with 4-(5-benzo(1,3)dioxol-5-yl-4-pyridin-2-yl-1H-imidazol-2-yl)benzamide co-treated with FGF2 protein] results in decreased expression of DAP3 protein (PMID 37664457)
- [NOG protein co-treated with Valproic Acid co-treated with dorsomorphin co-treated with 4-(5-benzo(1,3)dioxol-5-yl-4-pyridin-2-yl-1H-imidazol-2-yl)benzamide] results in decreased expression of DAPK2 mRNA (PMID 27188386)
- [NOG protein co-treated with Vorinostat co-treated with dorsomorphin co-treated with 4-(5-benzo(1,3)dioxol-5-yl-4-pyridin-2-yl-1H-imidazol-2-yl)benzamide] results in decreased expression of DAPK2 mRNA (PMID 27188386)
- [LDN 193189 co-treated with 4-(5-benzo(1,3)dioxol-5-yl-4-pyridin-2-yl-1H-imidazol-2-yl)benzamide co-treated with FGF2 protein] results in decreased expression of DAZAP1 protein (PMID 37664457)
- [NOG protein co-treated with methylmercuric chloride co-treated with dorsomorphin co-treated with 4-(5-benzo(1,3)dioxol-5-yl-4-pyridin-2-yl-1H-imidazol-2-yl)benzamide] results in increased expression of DAZAP1 mRNA (PMID 27188386)
- [NOG protein co-treated with trichostatin A co-treated with dorsomorphin co-treated with 4-(5-benzo(1,3)dioxol-5-yl-4-pyridin-2-yl-1H-imidazol-2-yl)benzamide] results in decreased expression of DAZAP2 mRNA (PMID 27188386)
- [NOG protein co-treated with Vorinostat co-treated with dorsomorphin co-treated with 4-(5-benzo(1,3)dioxol-5-yl-4-pyridin-2-yl-1H-imidazol-2-yl)benzamide] results in decreased expression of DAZAP2 mRNA (PMID 27188386)
- [NOG protein co-treated with belinostat co-treated with dorsomorphin co-treated with 4-(5-benzo(1,3)dioxol-5-yl-4-pyridin-2-yl-1H-imidazol-2-yl)benzamide] results in decreased expression of DAZL mRNA (PMID 27188386)
- [NOG protein co-treated with entinostat co-treated with dorsomorphin co-treated with 4-(5-benzo(1,3)dioxol-5-yl-4-pyridin-2-yl-1H-imidazol-2-yl)benzamide] results in decreased expression of DAZL mRNA (PMID 27188386)
- [NOG protein co-treated with Panobinostat co-treated with dorsomorphin co-treated with 4-(5-benzo(1,3)dioxol-5-yl-4-pyridin-2-yl-1H-imidazol-2-yl)benzamide] results in decreased expression of DAZL mRNA (PMID 27188386)
- [NOG protein co-treated with Phenylmercuric Acetate co-treated with dorsomorphin co-treated with 4-(5-benzo(1,3)dioxol-5-yl-4-pyridin-2-yl-1H-imidazol-2-yl)benzamide] results in decreased expression of DAZL mRNA (PMID 27188386)
- [NOG protein co-treated with Valproic Acid co-treated with dorsomorphin co-treated with 4-(5-benzo(1,3)dioxol-5-yl-4-pyridin-2-yl-1H-imidazol-2-yl)benzamide] results in decreased expression of DAZL mRNA (PMID 27188386)
- [LDN 193189 co-treated with 4-(5-benzo(1,3)dioxol-5-yl-4-pyridin-2-yl-1H-imidazol-2-yl)benzamide co-treated with FGF2 protein] results in decreased expression of DBI protein (PMID 37664457)
- [LDN 193189 co-treated with 4-(5-benzo(1,3)dioxol-5-yl-4-pyridin-2-yl-1H-imidazol-2-yl)benzamide co-treated with FGF2 protein] results in increased expression of DBNL protein (PMID 37664457)
- [NOG protein co-treated with entinostat co-treated with dorsomorphin co-treated with 4-(5-benzo(1,3)dioxol-5-yl-4-pyridin-2-yl-1H-imidazol-2-yl)benzamide] results in decreased expression of DBP mRNA (PMID 27188386)
- [NOG protein co-treated with p-Chloromercuribenzoic Acid co-treated with dorsomorphin co-treated with 4-(5-benzo(1,3)dioxol-5-yl-4-pyridin-2-yl-1H-imidazol-2-yl)benzamide] results in decreased expression of DBR1 mRNA (PMID 27188386)
- [NOG protein co-treated with Mercuric Chloride co-treated with dorsomorphin co-treated with 4-(5-benzo(1,3)dioxol-5-yl-4-pyridin-2-yl-1H-imidazol-2-yl)benzamide] results in increased expression of DBT mRNA (PMID 27188386)
- [NOG protein co-treated with Phenylmercuric Acetate co-treated with dorsomorphin co-treated with 4-(5-benzo(1,3)dioxol-5-yl-4-pyridin-2-yl-1H-imidazol-2-yl)benzamide] results in decreased expression of DCAF12L1 mRNA (PMID 27188386)
